EC 7.4.2.8: protein-secreting ATPase (BRENDA) (part 6 of 6)

Protein in Escherichia coli O78: APEC [Wang 2016]
Natural substrates and products in Escherichia coli O78: ATP + H2O + cellular protein[side 1] -> ADP + phosphate + cellular protein[side 2] [Wang 2016]

Protein in Staphylococcus aureus USA300 LAC: studied in [Aly 2017]
Substrates and products in Staphylococcus aureus USA300 LAC: ATP + H2O + WXG100 protein[side 1] -> ADP + phosphate + WXG100 protein[side 2] [Aly 2017]

Protein in Vibrio cholerae ATCC 39315: epsE (P37093) (serotype TRH7000) [Rule 2016a]
Natural substrates and products in Vibrio cholerae ATCC 39315: ATP + H2O + cholera toxin[side 1] -> ADP + phosphate + cholera toxin[side 2] [Rule 2016a]

Protein in Pseudomonas aeruginosa UCBPP-PA14: A0A0H2Z9F1 [Halder 2018]
Natural substrates and products in Pseudomonas aeruginosa UCBPP-PA14: ATP + H2O + cellular protein[side 1] -> ADP + phosphate + cellular protein[side 2] [Halder 2018]

Protein in Burkholderia pseudomallei K96243: bsaS (Q63K25) (gene bsaS) [Gong 2015]

Protein in Agrobacterium tumefaciens C58 / ATCC 33970: virB11 (P07169) [Ripoll-Rozada 2013]

References:
[Gong 2015] Gong, L.; Lai, S.C.; Treerat, P.; Prescott, M.; Adler, B.; Boyce, J.D.; Devenish, R.J. Burkholderia pseudomallei type III secretion system cluster 3 ATPase BsaS, a chemotherapeutic target for small-molecule ATPase inhibitors (2015), Infect. Immun., 83, 1276-1285.
[Ripoll-Rozada 2013] Ripoll-Rozada, J.; Zunzunegui, S.; de la Cruz, F.; Arechaga, I.; Cabezon, E. Functional interactions of VirB11 traffic ATPases with VirB4 and VirD4 molecular motors in type IV secretion systems (2013), J. Bacteriol., 195, 4195-4201.
[Wang 2016] Wang, S.; Liu, X.; Xu, X.; Yang, D.; Wang, D.; Han, X.; Shi, Y.; Tian, M.; Ding, C.; Peng, D.; Yu, S. Escherichia coli type III secretion system 2 ATPase EivC is involved in the motility and virulence of avian pathogenic Escherichia coli (2016), Front. Microbiol., 7, 1387 .
[Aly 2017] Aly, K.A.; Anderson, M.; Ohr, R.J.; Missiakas, D. Isolation of a membrane protein complex for type VII secretion in Staphylococcus aureus (2017), J. Bacteriol., 199, e00482-17.
[Rule 2016a] Rule, C.S.; Patrick, M.; Camberg, J.L.; Maricic, N.; Hol, W.G.; Sandkvist, M. Zinc coordination is essential for the function and activity of the type II secretion ATPase EpsE (2016), MicrobiologyOpen, 5, 870-882 .
[Halder 2018] Halder, P.K.; Roy, C.; Datta, S. Structural and functional characterization of type three secretion system ATPase PscN and its regulator PscL from Pseudomonas aeruginosa (2018), Proteins, 87, 276-288 .